microRNA: hsa-miR-374a-3p
Species: Mus musculus
Database: miRTarBase
Content: experimentally tested microRNA to target interactions; genes are those of the organism named

Weak evidence from HITS-CLIP聽, PMID 24038734 (1):
- Zfp106 (zinc finger protein 106)
